MetaCyc pathway: erythritol degradation II

3 reactions in ModelSEED biochemistry, ordered through shared intermediates.

1. rxn47577 | unnamed reaction | NAD + Phycite <=> NADH + H+ + D-Erythrulose | EC 1.1.1.M28; dG'0 6.2 +/- 0.4 kcal/mol (eQuilibrator)
2. rxn40933 | unnamed reaction | ATP + D-Erythrulose <=> ADP + H+ + D-Erythrulose 4-phosphate | EC 2.7.1.210; dG'0 -3.6 +/- 1.5 kcal/mol (dGPredictor)
3. rxn45643 | unnamed reaction | D-Erythrulose 4-phosphate <=> D-Erythrose4-phosphate | EC 5.3.1.34; dG'0 1.2 +/- 0.5 kcal/mol (eQuilibrator)

Classes: Erythritol Degradation; Sugar Alcohol Degradation; Sugar Derivative Degradation; Secondary Metabolite Degradation; Degradation/Utilization/Assimilation